Organism: Bartonella quintana (strain Toulouse) (Rochalimaea quintana)

Sub-pathway: phosphatidylethanolamine from CDP-diacylglycerol
Step 2 of 2: Phosphatidylserine decarboxylase proenzyme, gene psd (BQ04400), UniProt Q6G070, EC 4.1.1.65
  a 1,2-diacyl-sn-glycero-3-phospho-L-serine + H(+) = a 1,2-diacyl-sn-glycero-3-phosphoethanolamine + CO2 [RHEA:20828]
  Cofactors: pyruvate
  Location: Cell membrane; Peripheral membrane protein
  Function: Catalyzes the formation of phosphatidylethanolamine (PtdEtn) from phosphatidylserine (PtdSer).
  Evidence for the pathway: by sequence model

Pathway: phosphatidylethanolamine biosynthesis (phospholipid metabolism) in Bartonella quintana (strain Toulouse) (Rochalimaea quintana).
